LsrR regulon
Salmonella typhimurium LT2, RegPrecise 3

Biological process: Quorum sensing; Biofilm formation
Effector: 4,5-dihydroxypentan-2,3-dione
Regulator family: SorC
Regulator locus tag: STM4073
Regulog: LsrR - Enterobacteriales
Regulator type: Transcription factor
Regulation mode: repressor
Size: 8 genes in 2 operons
Method: comparative genomics reconstruction; positions are relative to the first gene's start codon

Regulated operons:
- lsrA-lsrC-lsrD-lsrB-lsrF-lsrG. Sites: GAACATTTCTAAATCATTAACACAATTGTTC at -233 (score 6.5); GAACAATTTCTTTTTCAAAAAACATTTGTTC at -67 (score 6.6). Genes: lsrA (STM4074): Autoinducer 2 (AI-2) ABC transport system, fused AI2 transporter subunits and ATP-binding component; lsrC (STM4075): Autoinducer 2 (AI-2) ABC transport system, membrane channel protein LsrC; lsrD (STM4076): Autoinducer 2 (AI-2) ABC transport system, membrane channel protein LsrD; lsrB (STM4077): Autoinducer 2 (AI-2) ABC transport system, periplasmic AI-2 binding protein LsrB; lsrF (STM4078): Autoinducer 2 (AI-2) aldolase LsrF (EC 4.2.1.-); lsrG (STM4079.S): Autoinducer 2 (AI-2) modifying protein LsrG.
- lsrR-lsrK. Sites: GAACAAATGTTTTTTGAAAAAGAAATTGTTC at -219 (score 6.6); GAACAATTGTGTTAATGATTTAGAAATGTTC at -53 (score 6.5). Genes: lsrR (STM4073): Quorum sensing transcriptional repgulator of LsrR, SorC family; lsrK (STM4072): Autoinducer 2 (AI-2) kinase LsrK (EC 2.7.1.-).
